Pathway figure: Pharmacoepigenomics informatics pipeline defines a pathway of novel and known warfarin pharmacogenomics variants
Paper: PMC6021929
Possible Homo sapiens genes, matched automatically to the figure's text: SURF4, USP7, EPO, PCGF3, PRSS3, PRSS53, FGA, ABO, SLC44A2, F5
